# Ship-Shc complex, IL-3 stimulated

Organism: Mus musculus
Source: CORUM
Purification: coimmunoprecipitation
Reference: PMID 10891441

The authors describe that Shc-SHIP and Shc-Il3rb1 exist as separate complexes. They further propose that the interaction between Shc and the Il3rb1 subunit seems to be transient and of a lower affinity than the association of Shc with SHIP.

Subunits (2):
- Inpp5d (inositol polyphosphate-5-phosphatase D): Phosphatidylinositol 3,4,5-trisphosphate 5-phosphatase 1
- Shc1 (src homology 2 domain-containing transforming protein C1): SHC-transforming protein 1 

Functions: signaling
